PLEKHB2 (pleckstrin homology domain containing, family B (evectins) member 2)
Signalling relations curated in SPIKE. Organism: Homo sapiens.

- Interacts with: ATF7IP (Y2H) [PMID 15231748]; PSMD14 (Y2H) [PMID 16169070, 17145710]; KRT34 (Y2H) [PMID 17145710, 17353931]; KRT31 (Y2H) [PMID 17145710, 17353931]; KRT82 (Y2H) [PMID 17145710, 17353931]; UPF1 (Y2H) [PMID 15231747, 17145710]; KRT85 (Y2H) [PMID 17145710, 17353931]